EC 1.14.14.28: long-chain alkane monooxygenase (BRENDA)
Synonyms: LADA, LadAalphaB23, LadAbetaB23, LadBB23, LC-alkane monooxygenase

Protein:
- Geobacillus thermodenitrificans, Geobacillus thermodenitrificans NG80-2, Geobacillus thermoleovorans, Geobacillus thermoleovorans B23, Burkholderia thailandensis, Burkholderia thailandensis MSMB121 [Wang 2012, Boonmak 2014, Jain 2014]
- ladA (A4IU28); Geobacillus thermodenitrificans, Geobacillus thermodenitrificans NG80-2 [Li 2008, Dong 2012, Feng 2007]

Natural substrates and products:
- a long-chain alkane + FMNH2 + O2 -> a long-chain primary alcohol + FMN + H2O; Geobacillus thermodenitrificans, Geobacillus thermodenitrificans NG80-2 [Li 2008, Wang 2012]

Substrates and products:
- a long-chain alkane + FMNH2 + O2 -> a long-chain primary alcohol + FMN + H2O (the enzyme is capable of converting alkanes ranging from C15 to C36 into their corresponding primary alcohols); Geobacillus thermodenitrificans, Geobacillus thermodenitrificans NG80-2 [Li 2008]
- docosan + FMNH2 + O2 -> 1-docosanol + FMN + H2O; Geobacillus thermodenitrificans, Geobacillus thermodenitrificans NG80-2 [Dong 2012]
- dotriacontan + FMNH2 + O2 -> 1-dotriacontanol + FMN + H2O; Geobacillus thermodenitrificans, Geobacillus thermodenitrificans NG80-2 [Dong 2012]
- hexacosan + FMNH2 + O2 -> 1-hexacosanol + FMN + H2O; Geobacillus thermodenitrificans, Geobacillus thermodenitrificans NG80-2 [Dong 2012]
- hexadecane + FMNH2 + O2 -> 1-hexadecanol + FMN + H2O; Geobacillus thermodenitrificans, Geobacillus thermodenitrificans NG80-2 [Dong 2012]
- hexatriacontan + FMNH2 + O2 -> 1-hexatriacontanol + FMN + H2O; Geobacillus thermodenitrificans, Geobacillus thermodenitrificans NG80-2 [Dong 2012]
- octacosan + FMNH2 + O2 -> 1-octacosanol + FMN + H2O; Geobacillus thermodenitrificans [Dong 2012]
- octadecane + FMNH2 + O2 -> 1-octadecanol + FMN + H2O; Geobacillus thermodenitrificans [Dong 2012]
- pentadecane + FMNH2 + O2 -> 1-pentadecanol + FMN + H2O; Geobacillus thermodenitrificans [Dong 2012]
- tetracosan + FMNH2 + O2 -> 1-tetracosanol + FMN + H2O; Geobacillus thermodenitrificans [Dong 2012]

Cofactors:
- FMN; Geobacillus thermodenitrificans [Dong 2012]
- FMNH2; Geobacillus thermodenitrificans [Li 2008, Dong 2012, Wang 2012]

KM:
- 1.4 mM for hexadecane (pH 7.5, 60°C, mutant enzyme F146E/N376I); Geobacillus thermodenitrificans [Dong 2012]
- 1.5 mM for hexadecane (pH 7.5, 60°C, mutant enzyme A102E); Geobacillus thermodenitrificans [Dong 2012]
- 1.8 mM for hexadecane (pH 7.5, 60°C, mutant enzyme A102D); Geobacillus thermodenitrificans [Dong 2012]
- 11 mM for hexadecane (pH 7.5, 60°C, mutant enzyme L320V); Geobacillus thermodenitrificans [Dong 2012]
- 2 mM for hexadecane (pH 7.5, 60°C, mutant enzyme F146R/N376I); Geobacillus thermodenitrificans [Dong 2012]
- 2.7 mM for hexadecane (pH 7.5, 60°C, mutant enzyme F146Q/N376I); Geobacillus thermodenitrificans [Dong 2012]
- 2.8 mM for hexadecane (pH 7.5, 60°C, mutant enzyme F146C/N376I); Geobacillus thermodenitrificans [Dong 2012]
- 7.1 mM for hexadecane (pH 7.5, 60°C, mutant enzyme L320A); Geobacillus thermodenitrificans [Dong 2012]
- 8.9 mM for hexadecane (pH 7.5, 60°C, mutant enzyme F146N/N376I); Geobacillus thermodenitrificans [Dong 2012]
- 9.1 mM for hexadecane (pH 7.5, 60°C, wild-type enzyme); Geobacillus thermodenitrificans [Dong 2012]

kcat:
- 0.02 s-1 for hexadecane (pH 7.5, 60°C, wild-type enzyme); Geobacillus thermodenitrificans [Dong 2012]
- 0.043 s-1 for hexadecane (pH 7.5, 60°C, mutant enzyme F146E/N376I); Geobacillus thermodenitrificans [Dong 2012]
- 0.045 s-1 for hexadecane (pH 7.5, 60°C, mutant enzyme A102D); Geobacillus thermodenitrificans [Dong 2012]
- 0.047 s-1 for hexadecane (pH 7.5, 60°C, mutant enzyme A102E); Geobacillus thermodenitrificans [Dong 2012]
- 0.047 s-1 for hexadecane (pH 7.5, 60°C, mutant enzyme L320A); Geobacillus thermodenitrificans [Dong 2012]
- 0.05 s-1 for hexadecane (pH 7.5, 60°C, mutant enzyme F146Q/N376I); Geobacillus thermodenitrificans [Dong 2012]
- 0.053 s-1 for hexadecane (pH 7.5, 60°C, mutant enzyme L320V); Geobacillus thermodenitrificans [Dong 2012]
- 0.055 s-1 for hexadecane (pH 7.5, 60°C, mutant enzyme F146R/N376I); Geobacillus thermodenitrificans [Dong 2012]
- 0.063 s-1 for hexadecane (pH 7.5, 60°C, mutant enzyme F146C/N376I); Geobacillus thermodenitrificans [Dong 2012]
- 0.073 s-1 for hexadecane (pH 7.5, 60°C, mutant enzyme F146N/N376I); Geobacillus thermodenitrificans [Dong 2012]

kcat/KM:
- 0.0025 mM-1 s-1 for hexadecane (pH 7.5, 60°C, wild-type enzyme); Geobacillus thermodenitrificans [Dong 2012]
- 0.0048 mM-1 s-1 for hexadecane (pH 7.5, 60°C, mutant enzyme L320V); Geobacillus thermodenitrificans [Dong 2012]
- 0.0067 mM-1 s-1 for hexadecane (pH 7.5, 60°C, mutant enzyme L320A); Geobacillus thermodenitrificans [Dong 2012]
- 0.0082 mM-1 s-1 for hexadecane (pH 7.5, 60°C, mutant enzyme F146N/N376I); Geobacillus thermodenitrificans [Dong 2012]
- 0.0185 mM-1 s-1 for hexadecane (pH 7.5, 60°C, mutant enzyme F146Q/N376I); Geobacillus thermodenitrificans [Dong 2012]
- 0.022 mM-1 s-1 for hexadecane (pH 7.5, 60°C, mutant enzyme F146C/N376I); Geobacillus thermodenitrificans [Dong 2012]
- 0.0245 mM-1 s-1 for hexadecane (pH 7.5, 60°C, mutant enzyme A102D); Geobacillus thermodenitrificans [Dong 2012]
- 0.0295 mM-1 s-1 for hexadecane (pH 7.5, 60°C, mutant enzyme F146R/N376I); Geobacillus thermodenitrificans [Dong 2012]
- 0.031 mM-1 s-1 for hexadecane (pH 7.5, 60°C, mutant enzyme F146E/N376I); Geobacillus thermodenitrificans [Dong 2012]
- 0.0315 mM-1 s-1 for hexadecane (pH 7.5, 60°C, mutant enzyme A102E); Geobacillus thermodenitrificans [Dong 2012]

Function:
- metabolism (the enzyme initiates the terminal oxidation pathway for degradation of long-chain alkanes); Geobacillus thermodenitrificans [Feng 2007]
- physiological function (isoforms LadAalphaB23, LadAbetaB23 and LadBB23 are functional upon expression in a Pseudomonas fluorescens AlkB1 deletion strain and partially restore alkane degradation activity. Enzymes degrade C12-C23 alkanes); Geobacillus thermoleovorans [Boonmak 2014]

Variants:
- A102D (hydroxylation activity of purified LadA mutant on hexadecane is 2.1fold higher than that of the wild-type enzyme. Hexadecane degradation rate is 2.3fold higher than that of the wild-type enzyme. A Pseudomonas fluorescens KOB2DELTA1 strain expressing the LadA mutant grows more rapidly with hexadecane than the strain expressing wild-type LadA, confirming the enhanced activity of LadA mutant in vivo. Mutant enzyme with the same size as the wild-type LadA protein. Compared to the wild-type enzyme, the mutant enzyme utilizes a narrower spectrum of n-alkanes, including C16 to C28); Geobacillus thermodenitrificans [Dong 2012]
- A102D/F146C/L320V/N376I (mutant enzyme completely loses the catalytic activity); Geobacillus thermodenitrificans [Dong 2012]
- A102D/F146C/N376I (mutant enzyme completely loses the catalytic activity); Geobacillus thermodenitrificans [Dong 2012]
- A102D/L320V (mutant enzyme completely loses the catalytic activity); Geobacillus thermodenitrificans [Dong 2012]
- A102E (hydroxylation activity of purified LadA mutant on hexadecane is 2.2fold higher than that of the wild-type enzyme. Hexadecane degradation rate is 2.2fold higher than that of the wild-type enzyme. A Pseudomonas fluorescens KOB2DELTA1 strain expressing the LadA mutant grows more rapidly with hexadecane than the strain expressing wild-type LadA, confirming the enhanced activity of LadA mutant in vivo. Mutant enzyme with the same size as the wild-type LadA protein); Geobacillus thermodenitrificans [Dong 2012]
- C14A (point mutation completely abolishes the catalytic activity); Geobacillus thermodenitrificans [Li 2008]
- F146C (mutant enzyme completely loses the catalytic activity); Geobacillus thermodenitrificans [Dong 2012]
- F146C/L320V/N376I (mutant enzyme completely loses the catalytic activity); Geobacillus thermodenitrificans [Dong 2012]
- F146C/N376I (hydroxylation activity of purified LadA mutant on hexadecane is 2.9fold higher than that of the wild-type enzyme. Hexadecane degradation rate is 2.9fold higher than that of the wild-type enzyme. A Pseudomonas fluorescens KOB2DELTA1 strain expressing the LadA mutant grows more rapidly with hexadecane than the strain expressing wild-type LadA, confirming the enhanced activity of LadA mutant in vivo. Mutant enzyme with the same size as the wild-type LadA protein); Geobacillus thermodenitrificans [Dong 2012]
- F146E/N376I (hydroxylation activity of purified LadA mutant on hexadecane is 2.0fold higher than that of the wild-type enzyme. Hexadecane degradation rate is 2.7fold higher than that of the wild-type enzyme. A Pseudomonas fluorescens KOB2DELTA1 strain expressing the LadA mutant grows more rapidly with hexadecane than the strain expressing wild-type LadA, confirming the enhanced activity of LadA mutant in vivo. Mutant enzyme with the same size as the wild-type LadA protein. Compared to the wild-type enzyme, the mutant enzyme utilizes a narrower spectrum of n-alkanes, including C15 to C28); Geobacillus thermodenitrificans [Dong 2012]
- F146N/N376I (hydroxylation activity of purified LadA mutant on hexadecane is 3.4fold higher than that of the wild-type enzyme. Hexadecane degradation rate is 3.4fold higher than that of the wild-type enzyme. A Pseudomonas fluorescens KOB2DELTA1 strain expressing the LadA mutant grows more rapidly with hexadecane than the strain expressing wild-type LadA, confirming the enhanced activity of LadA mutant in vivo. The mutant enzyme shows a shift in optimum temperature from 60°C (for the wild-type enzyme) to 75°C. Compared to the wild-type enzyme, the mutant enzyme utilizes a narrower spectrum of n-alkanes, including C15 to C28); Geobacillus thermodenitrificans [Dong 2012]
- F146Q/N376I (hydroxylation activity of purified LadA mutant on hexadecane is 2.3fold higher than that of the wild-type enzyme. Hexadecane degradation rate is 2.3fold higher than that of the wild-type enzyme. A Pseudomonas fluorescens KOB2DELTA1 strain expressing the LadA mutant grows more rapidly with hexadecane than the strain expressing wild-type LadA, confirming the enhanced activity of LadA mutant in vivo. Mutant enzyme with the same size as the wild-type LadA protein. Compared to the wild-type enzyme, the mutant enzyme utilizes a narrower spectrum of n-alkanes, including C14 to C24); Geobacillus thermodenitrificans [Dong 2012]
- F146R/N376I (hydroxylation activity of purified LadA mutant on hexadecane is 2.5fold higher than that of the wild-type enzyme. Hexadecane degradation rate is 2.8fold higher than that of the wild-type enzyme. A Pseudomonas fluorescens KOB2DELTA1 strain expressing the LadA mutant grows more rapidly with hexadecane than the strain expressing wild-type LadA, confirming the enhanced activity of LadA mutant in vivo. Mutant enzyme with the same size as the wild-type LadA protein. The mutant enzyme is more heat resistant than wild-type protein, with more than half of the initial activity being retained after incubation at 60°C for 12 h, compared to a 60°C incubation of 4 h or less resulting in the loss of half of the initial activity in the wild-type and F146N/N376I mutant. The mutant enzyme shows a shift in optimum temperature from 60°C (for the wild-type enzyme) to 65°C. Compared to the wild-type enzyme, the mutant enzyme utilizes a narrower spectrum of n-alkanes, including C15 to C24); Geobacillus thermodenitrificans [Dong 2012]
- H17F (the mutant maintains the same dimeric form as the wild type, point mutation completely abolishes the catalytic activity); Geobacillus thermodenitrificans [Li 2008]
- H311F (the mutant maintains the same dimeric form as the wild type, point mutation completely abolishes the catalytic activity); Geobacillus thermodenitrificans [Li 2008]
- K361L (substitution in the IS4 region, resulting in improved binding energy. As the carbon chain increases the overall binding energy of alkane molecules from C30-C36 decreases as compared with C16. Mutated residue is not involved in binding sites but improves the accessibility of other residues towards the substrate); Burkholderia thailandensis [Jain 2014]
- L320A (hydroxylation activity of purified LadA mutant on hexadecane is 2.2fold higher than that of the wild-type enzyme. Hexadecane degradation rate is 2.5fold higher than that of the wild-type enzyme. A Pseudomonas fluorescens KOB2DELTA1 strain expressing the LadA mutant grows more rapidly with hexadecane than the strain expressing wild-type LadA, confirming the enhanced activity of LadA mutant in vivo. Mutant enzyme with the same size as the wild-type LadA protein. Compared to the wild-type enzyme, the mutant enzyme utilizes a narrower spectrum of n-alkanes, including C15 to C22); Geobacillus thermodenitrificans [Dong 2012]
- L320V (hydroxylation activity of purified LadA mutant on hexadecane is 2.5fold higher than that of the wild-type enzyme. Hexadecane degradation rate is 2.4fold higher than that of the wild-type enzyme. A Pseudomonas fluorescens KOB2DELTA1 strain expressing the LadA mutant grows more rapidly with hexadecane than the strain expressing wild-type LadA, confirming the enhanced activity of LadA mutant in vivo. Mutant enzyme with the same size as the wild-type LadA protein); Geobacillus thermodenitrificans [Dong 2012]
- N376I (mutant enzyme completely loses the catalytic activity); Geobacillus thermodenitrificans [Dong 2012]
- Q79L (the mutant maintains the same dimeric form as the wild type, point mutation completely abolishes the catalytic activity); Geobacillus thermodenitrificans [Li 2008]
- R359I (substitution in the IS4 region, resulting in improved binding energy. As the carbon chain increases the overall binding energy of alkane molecules from C30-C36 decreases as compared with C16. Mutated residue is not involved in binding sites but improves the accessibility of other residues towards the substrate); Burkholderia thailandensis [Jain 2014]
- T369W (substitution in the IS4 region, resulting in improved binding energy. As the carbon chain increases the overall binding energy of alkane molecules from C30-C36 decreases as compared with C16. Mutated residue is not involved in binding sites but improves the accessibility of other residues towards the substrate); Burkholderia thailandensis [Jain 2014]
- T63F (the mutant maintains the same dimeric form as the wild type, point mutation completely abolishes the catalytic activity); Geobacillus thermodenitrificans [Li 2008]

Subunits:
- homodimer; Geobacillus thermodenitrificans [Dong 2012]
- homodimer (2 * 50466, calculated from sequence); Geobacillus thermodenitrificans [Li 2008]

Molecular weight:
- 105000 Da (gel filtration); Geobacillus thermodenitrificans [Li 2008]
- 50466 Da (2 * 50466, calculated from sequence); Geobacillus thermodenitrificans [Li 2008]

pH optimum:
- 7 (mutant enzyme F146R/N376I); Geobacillus thermodenitrificans [Dong 2012]
- 7.5 (assay at); Geobacillus thermodenitrificans [Li 2008]
- 7.5 (wild-type enzyme); Geobacillus thermodenitrificans [Dong 2012]

pH range:
- 6-8.8 (both the wild-type and the mutants are active at pH values from 6.0 to 8.8); Geobacillus thermodenitrificans [Dong 2012]

Temperature optimum:
- 60 °C (wild-type enzyme); Geobacillus thermodenitrificans [Dong 2012]
- 65 °C (mutant enzyme F146R/N376I); Geobacillus thermodenitrificans [Dong 2012]
- 75 °C (mutant enzyme F146N/N376I); Geobacillus thermodenitrificans [Dong 2012]

Temperature range:
- 40-90 °C (both the wild-type and the mutants are active at temperatures ranging from 40°C to 90°C); Geobacillus thermodenitrificans [Dong 2012]

Thermal stability:
- 60 °C (incubation of 4 h or less results in the loss of half of the initial activity in the wild-type and F146N/N376I mutant. Mutant enzyme F146R/N376I retains more than half of the initial activity after incubation for 12 h); Geobacillus thermodenitrificans [Dong 2012]

Crystal structure:
- crystals of LadA and the LadA:FMN complex are grown using the hanging-drop vapor-diffusion method at 18°C, crystal structure of the enzyme in the apoenzyme form and its complex with FMNH2; Geobacillus thermodenitrificans [Li 2008]
- homology modeling of the structure based on PDB entry 3B9N and molecular dynamics simulations; Burkholderia thailandensis [Jain 2014]

Cloning:
- expression in Escherichia coli; Geobacillus thermodenitrificans [Li 2008]

Purification:
- wild-type and N-terminal His-tagged fusion proteins; Geobacillus thermodenitrificans [Dong 2012]

Application:
- environmental protection (the thermophilic soluble monomeric LadA is an ideal candidate for treatment of environmental oil pollutions); Geobacillus thermodenitrificans [Feng 2007]
- synthesis (the thermophilic soluble monomeric LadA is an ideal candidate for and biosynthesis of complex molecules); Geobacillus thermodenitrificans [Feng 2007]

Names used:
- LADA; Geobacillus thermodenitrificans [Li 2008, Dong 2012, Wang 2012, Feng 2007]
- LadAalphaB23; Geobacillus thermoleovorans [Boonmak 2014]
- LadAbetaB23; Geobacillus thermoleovorans [Boonmak 2014]
- LadBB23; Geobacillus thermoleovorans [Boonmak 2014]
- LC-alkane monooxygenase; Geobacillus thermodenitrificans [Wang 2012]

References:
[Li 2008] Li, L.; Liu, X.; Yang, W.; Xu, F.; Wang, W.; Feng, L.; Bartlam, M.; Wang, L.; Rao, Z. Crystal structure of long-chain alkane monooxygenase (LadA) in complex with coenzyme FMN: unveiling the long-chain alkane hydroxylase (2008), J. Mol. Biol., 376, 453-465.
[Dong 2012] Dong, Y.; Yan, J.; Du, H.; Chen, M.; Ma, T.; Feng, L. Engineering of LadA for enhanced hexadecane oxidation using random- and site-directed mutagenesis (2012), Appl. Microbiol. Biotechnol., 94, 1019-1029.
[Wang 2012] Wang, W.; Shao, Z. Diversity of flavin-binding monooxygenase genes (almA) in marine bacteria capable of degradation long-chain alkanes (2012), FEMS Microbiol. Ecol., 80, 523-533.
[Feng 2007] Feng, L.; Wang, W.; Cheng, J.; Ren, Y.; Zhao, G.; Gao, C.; Tang, Y.; Liu, X.; Han, W.; Peng, X.; Liu, R.; Wang, L. Genome and proteome of long-chain alkane degrading Geobacillus thermodenitrificans NG80-2 isolated from a deep-subsurface oil reservoir (2007), Proc. Natl. Acad. Sci. USA, 104, 5602-5607.
[Boonmak 2014] Boonmak, C.; Takahashi, Y.; Morikawa, M. Cloning and expression of three ladA-type alkane monooxygenase genes from an extremely thermophilic alkane-degrading bacterium Geobacillus thermoleovorans B23 (2014), Extremophiles, 18, 515-523 .
[Jain 2014] Jain, C.; Gupta, M.; Prasad, Y.; Wadhwa, G.; Sharma, S. Homology modeling and protein engineering of alkane monooxygenase in Burkholderia thailandensis MSMB121 In silico insights (2014), J. Mol. Model., 20, 2340 .